Model depicting signaling pathways for TPR-mediated modulation of OLG development and function
A Novel Nuclear Signaling Pathway for Thromboxane A2 Receptors in Oligodendrocytes: Evidence for Signaling Compartmentalization during Differentiation . Fozia Mir, et al. Mol Cell Biol. 2008 Oct;28(20):6329-6341. PMC2577427, F9

Model depicting signaling pathways for TPR-mediated modulation of OLG development and function. See Discussion for details. Cox1/TXS, cyclooxygenase 1/thromboxane synthase; PLA2, phospholipase A2; PIP2, phosphatidylinositol 4,5-biphosphate.

Possible Homo sapiens genes, matched automatically to the figure's text: TPR, RHO, MT-CO1
